Candidate Homo sapiens genes, from OCR of the figure and alias matching: PRKAG2, PRKAA1, PRKAA2, PRKAB1, PRKAB2, PRKAG1, PRKAG3, LDLR

Caption: Potential EVOO extracts mechanism of action. Upon cell penetration, EVOO extracts (BUO and OMN) act as competitive inhibitor of HMGCoAR leading to a reduction of intracellular cholesterol synthesis. When intracellular cholesterol level decreases, the transcription factor SREBP2 is activated and LDLR and HMGCoAR genes are transcripted with subsequent increase of LDLR and HMGCoAR protein levels and localization of LDLR in plasma membrane (a). In parallel, evidences suggest that in a synergic way, BUO and OMN are able to reduce the cholesterol level production through AMPK-pathway. In particular, both EVOO extracts activate AMPK through an increase of phosphorylation at Thr172, which in turn leads to an inactivation of its target substrate HMGCoAR through phosphorylation at serine 872 (b). For this reason, the distinct modulation of the two pathways leads to an increase of the LDLR activity, which can bind and carry the extracellular LDL in HepG2 cells with final hypocholesterolaemic effects.
Paper: Extra Virgin Olive Oil Phenol Extracts Exert Hypocholesterolemic Effects through the Modulation of the LDLR Pathway: In Vitro and Cellular Mechanism of Action Elucidation. Carmen Lammi, et al. Nutrients. 2020 Jun;12(6):1723. PMC7352813, F7
Pathway figure: EVOO extracts mechanism of action
